Zur regulon
Saccharomonospora viridis DSM 43017, RegPrecise 3

Biological process: Zinc homeostasis
Effector: Zinc ion, (Zn2+)
Regulator family: FUR
Regulator locus tag: Svir_13670
Regulog: Zur - Frankineae/Propionibacterineae/Pseudonocardiaceae
Regulator type: Transcription factor
Regulation mode: repressor
Size: 3 genes in 1 operons
Method: comparative genomics reconstruction; positions are relative to the first gene's start codon

Regulated operons:
- znuA-znuC-znuB. Site: ATCGAAAATCATTTCCAAT at -89 (score 5.2). Genes: znuA (Svir_35300): Zinc ABC transporter, periplasmic-binding protein ZnuA; znuC (Svir_35290): Zinc ABC transporter, ATP-binding protein ZnuC; znuB (Svir_35280): Zinc ABC transporter, inner membrane permease protein ZnuB.
